# Treprostinil Drug Metabolism Action Pathway (PW144500)

Organism: Homo sapiens
Category: Drug Action

## Compounds and other labels in the diagram
Treprostinil